RHEA:47608: 3-(3-hydroxyphenyl)-propanoyl-CoA + 3 malonyl-CoA + 3 H(+) = 3,3',5-trihydroxybibenzyl + 4 CO2 + 4 CoA

Left side:
- 3-(3-hydroxyphenyl)-propanoyl-CoA [3-(m-hydroxyphenyl)propanoyl-CoA(4−)]: CHEBI:87803; formula C30H40N7O18P3S, charge -4; SMILES CC(C)(COP(=O)([O-])OP(=O)([O-])OC[C@H]1O[C@@H](n2cnc3c(N)ncnc32)[C@H](O)[C@@H]1OP(=O)([O-])[O-])[C@@H](O)C(=O)NCCC(=O)NCCSC(=O)CCc1cccc(O)c1
- 3 x malonyl-CoA [malonyl-CoA(5−)]: CHEBI:57384; formula C24H33N7O19P3S, charge -5; SMILES CC(C)(COP(=O)([O-])OP(=O)([O-])OC[C@H]1O[C@@H](n2cnc3c(N)ncnc32)[C@H](O)[C@@H]1OP(=O)([O-])[O-])[C@@H](O)C(=O)NCCC(=O)NCCSC(=O)CC(=O)[O-]
- 3 x H(+) [hydron]: CHEBI:15378; formula H, charge 1; SMILES [H+]
Right side:
- 3,3',5-trihydroxybibenzyl: CHEBI:87804; formula C14H14O3, charge 0; SMILES Oc1cccc(CCc2cc(O)cc(O)c2)c1
- 4 x CO2 [carbon dioxide]: CHEBI:16526; formula CO2, charge 0; SMILES O=C=O
- 4 x CoA [coenzyme A(4−)]: CHEBI:57287; formula C21H32N7O16P3S, charge -4; SMILES CC(C)(COP(=O)([O-])OP(=O)([O-])OC[C@H]1O[C@@H](n2cnc3c(N)ncnc32)[C@H](O)[C@@H]1OP(=O)([O-])[O-])[C@@H](O)C(=O)NCCC(=O)NCCS
Reaction SMILES (left to right): CC(C)(COP(=O)([O-])OP(=O)([O-])OC[C@H]1O[C@@H](N2C=NC3=C(N)N=CN=C32)[C@H](O)[C@@H]1OP(=O)([O-])[O-])[C@@H](O)C(=O)NCCC(=O)NCCSC(=O)CCC1=CC(O)=CC=C1.CC(C)(COP(=O)([O-])OP(=O)([O-])OC[C@H]1O[C@@H](N2C=NC3=C2N=CN=C3N)[C@H](O)[C@@H]1OP(=O)([O-])[O-])[C@@H](O)C(=O)NCCC(=O)NCCSC(=O)CC(=O)[O-].CC(C)(COP(=O)([O-])OP(=O)([O-])OC[C@H]1O[C@@H](N2C=NC3=C2N=CN=C3N)[C@H](O)[C@@H]1OP(=O)([O-])[O-])[C@@H](O)C(=O)NCCC(=O)NCCSC(=O)CC(=O)[O-].CC(C)(COP(=O)([O-])OP(=O)([O-])OC[C@H]1O[C@@H](N2C=NC3=C2N=CN=C3N)[C@H](O)[C@@H]1OP(=O)([O-])[O-])[C@@H](O)C(=O)NCCC(=O)NCCSC(=O)CC(=O)[O-].[H+].[H+].[H+]>>OC1=CC=CC(CCC2=CC(O)=CC(O)=C2)=C1.O=C=O.O=C=O.O=C=O.O=C=O.CC(C)(COP(=O)([O-])OP(=O)([O-])OC[C@H]1O[C@@H](N2C=NC3=C2N=CN=C3N)[C@H](O)[C@@H]1OP(=O)([O-])[O-])[C@@H](O)C(=O)NCCC(=O)NCCS.CC(C)(COP(=O)([O-])OP(=O)([O-])OC[C@H]1O[C@@H](N2C=NC3=C2N=CN=C3N)[C@H](O)[C@@H]1OP(=O)([O-])[O-])[C@@H](O)C(=O)NCCC(=O)NCCS.CC(C)(COP(=O)([O-])OP(=O)([O-])OC[C@H]1O[C@@H](N2C=NC3=C2N=CN=C3N)[C@H](O)[C@@H]1OP(=O)([O-])[O-])[C@@H](O)C(=O)NCCC(=O)NCCS.CC(C)(COP(=O)([O-])OP(=O)([O-])OC[C@H]1O[C@@H](N2C=NC3=C2N=CN=C3N)[C@H](O)[C@@H]1OP(=O)([O-])[O-])[C@@H](O)C(=O)NCCC(=O)NCCS
Status: approved, chemically balanced.

Enzymes curated in Swiss-Prot (1 proteins, 1 organisms):
- Phalaenopsis sp. (Moth orchid): BIBSY212, Bibenzyl synthase (P53416)

Literature: PMID:7872785
